MNXR186840: gamma-D-glutamyl-L-lysine dipeptidyl-peptidase

Reaction: L-alanyl-D-glutamate + Peptide-with-N-terminal-Lysine = Peptide-N-terminal-L-Ala-g-D-Glu-Lys + H2O
Mass and charge balanced.
EC numbers: 3.4.14.13 (gamma-D-glutamyl-L-lysine dipeptidyl-peptidase)

The same reaction in each source database:
- ModelSEED rxn46375: H2O + Peptide-N-terminal-L-Ala-g-D-Glu-Lys = L-alanine-D-glutamate + Peptide-with-N-terminal-Lysine
